Ortholog: release factor glutamine methyltransferase
KEGG ortholog K19589
Symbol: N6AMT1
EC: 2.1.1.297

Functional classification
- KEGG Orthology (KO) > Brite Hierarchies > Protein families: genetic information processing > Translation factors
- Enzymes > 2. Transferases > 2.1  Transferring one-carbon groups > 2.1.1  Methyltransferases > 2.1.1.297  peptide chain release factor N5-glutamine methyltransferase
- Translation factors > Eukaryotic type > Release factors

Genes in model organisms
- Homo sapiens (human): HEMK2
- Mus musculus (house mouse): Hemk2
- Drosophila melanogaster (fruit fly): HemK2
- Caenorhabditis elegans (nematode): mtq-2
- Saccharomyces cerevisiae (budding yeast): MTQ2
- Arabidopsis thaliana (thale cress): AT3G13440
- Rattus norvegicus (rat): Hemk2
- Danio rerio (zebrafish): hemk2
- Schizosaccharomyces pombe (fission yeast): mtq2
- Oryza sativa japonica (Japanese rice): 4334624

Cross-references
- COG: COG2890

References
- Woodcock CB et al. Human HemK2/KMT9/N6AMT1 is an active protein methyltransferase, but does not act on DNA in vitro, in the presence of Trm112. Cell Discov 5:50 (2019) doi:10.1038/s41421-019-0119-5
